Relations of Homo sapiens LINC02535 in Comparative Toxicogenomics Database, through Pathway Commons

LINC02535 is affected by O-methyleugenol [PMID 32234424]; aristolochic acid A [PMID 33212167]; benzo[a]pyrene [PMID 32234424]; birabresib [PMID 35486664].